Candidate Homo sapiens genes, from OCR of the figure and alias matching: GPAT3, GPAT4, MAG, DGAT1, DGAT2, BLM
Candidate Mus musculus genes, from OCR of the figure and alias matching: oh, Gpat3, fa, Gpat4, Mag, Dgat1, Dgat2, Blm

Caption: Dietary TAG are solubilized in bile salt micelles and lipolysed in the intestinal lumen to free fatty acid and monoacylglycerol (MAG) that are taken up by enterocytes involving diffusion and protein meditated uptake, transported to the ER by carrier proteins and used for the synthesis of TAG by MAG pathway (red line, red). In this pathway, MAG and free fatty acids are first converted to DAG by monoacylglycerol:acylCoA acyltransferase (MGAT) enzymes. DAG is then converted to TAG by diacylglyerol:acylcoA acyltarnsfrease 1 and 2 (DGAT1 and DGAT2). TAG are also synthesized from glucose by the glycerol-3-phosphate pathway. In this pathway, GPAT3/GPAT4 catalyze the esterification of glycerol-3-phosphate to form lysophosphatidic acid. 1-acyl-sn-glycerol-3-phosphate acyltransferases (AGPAT1-5; also called LPAAT) esterify lysophosphatidic acid to form phosphatidate. Three isoforms of phosphatidic acid phosphohydrolase (PAPase, also known as lipins 1–3), hydrolyze the phosphate to form diacylglycerol (DAG). DAG is then converted to TAG by DGATs as in the MAG pathway.
Paper: Gut triglyceride production. Xiaoyue Pan, et al. Biochim Biophys Acta. ;1821(5):727-735. PMC3319358, F1
Pathway figure: Gut triglyceride production
